Regulon: RbsR regulon
Organism: Thermosipho africanus TCF52B
Source: RegPrecise 3
Regulator type: Transcription factor
Regulation mode: repressor
Size: 6 genes in 1 operons
Method: comparative genomics reconstruction; positions are relative to the first gene's start codon
Biological process: Ribose utilization
Effector: Ribose
Regulator family: LacI
Regulator locus tag: THA_673
Regulog: RbsR - Thermotogales

Regulated operons:
Operon rbsD-rbsA-rbsC-rbsB-rbsR-rbsK
  Sites: ATACGAAAACGTTTTCGAAA at -42 (score 6); TTTCGAAAACGTTTTCTAGG at -30 (score 5.9)
  rbsD (THA_669): D-ribose pyranase (D-ribose mutarotase) (EC 5.5.1.n1)
  rbsA (THA_670): Ribose ABC transport system, ATP-binding protein RbsA (TC 3.A.1.2.1)
  rbsC (THA_671): Ribose ABC transport system, permease protein RbsC (TC 3.A.1.2.1)
  rbsB (THA_672): Ribose ABC transport system, periplasmic ribose-binding protein RbsB (TC 3.A.1.2.1)
  rbsR (THA_673): Predicted regulator of ribose utilization, LacI family
  rbsK (THA_674): Ribokinase (EC 2.7.1.15)
